t-butyl hydroperoxide (cpd22437) in ModelSEED biochemistry

formula C4H10O2, charge 0, mass 90.0; SMILES CC(C)(C)OO; InChIKey CIHOLLKRGTVIJN-UHFFFAOYSA-N

Synonyms: 1,1-Dimethylethyl hydroperoxide; 2-Hydroperoxy-2-methylpropane; tert-butyl hydroperoxide; Dimethylethyl hydroperoxide; Hydroperoxyde de butyle tertiaire; TBHP; Tertiary-butyl hydroperoxide; t-Butylhydroperoxide

MetaCyc BUTYL-HYDROPEROXIDE; ChEBI 64090

Consumed in:
- t-butyl hydroperoxide + Red-Thioredoxin <=> H2O + n-Butanol + Ox-Thioredoxin (rxn37576, EC 1.11.1.15)
- thioredoxin-dithiol + t-butyl hydroperoxide <=> H2O + trdox + 2-methyl-2-propanol (rxn55543)
- 2 GSH + t-butyl hydroperoxide => H2O + Oxidized glutathione + 2-methyl-2-propanol (rxn56708)